MNXR172090: non-specific serine/threonine protein kinase

Reaction: phosphorylated alpha-Casein + ADP = alpha-Casein + ATP
Not balanced or not checked.
EC numbers: 2.7.11.1 (non-specific serine/threonine protein kinase)

The same reaction in each source database:
- SABIO-RK 14192: ATP + alpha-Casein = ADP + phosphorylated alpha-Casein
